Organism: Mus musculus

Ligands in cell-cell communication lists:
- L-Glutamine: listed by MEBOCOST; metabolite transporter; PMID 26724577

Receptor: Slc38a5
Protein name: Sodium-coupled neutral amino acid transporter 5